Curated chemical-gene interactions, Comparative Toxicogenomics Database
Organism: Danio rerio

Effects on cell and tissue processes:
- [Cadmium affects metabolic process] which results in increased abundance of the compound, in Intestines (PMID 39288879)
- [[Cadmium co-treated with [Polypropylenes results in increased abundance of Microplastics]] affects metabolic process] which results in increased abundance of the compound, in Intestines (PMID 39288879)
- [[Polypropylenes results in increased abundance of Microplastics] which affects metabolic process] which results in increased abundance of the compound, in Intestines (PMID 39288879)
- [[Polyvinyl Chloride results in increased abundance of Microplastics] which affects metabolic process] which results in increased abundance of the compound, in Intestines (PMID 39288879)

Compound: valerophenone (MeSH C547345)
